very long chain fatty acid biosynthesis II (MetaCyc pathway)

16 reactions in ModelSEED biochemistry, ordered through shared intermediates.

1. (3R)-3-hydroxy-behenoyl-CoA <=> H2O + (2E)-docosenoyl-CoA
  3-hydroxy-behenoyl-CoA dehydratase, rxn22098; EC 4.2.1.-, 4.2.1.119; dG'0 0.6 +/- 0.4 kcal/mol (eQuilibrator)
2. NADPH + H+ + (2E)-docosenoyl-CoA => NADP + Behenoyl-CoA
  trans-docosan-2-enoyl-CoA reductase, rxn19044; EC 1.3.1.-; dG'0 -15.5 +/- 0.4 kcal/mol (eQuilibrator)
3. H+ + Malonyl-CoA + Behenoyl-CoA <=> CoA + CO2 + 3-oxo-lignoceroyl-CoA
  3-oxo-lignoceronyl-CoA synthase, rxn23559; EC 2.3.1.-
4. NADP + (3R)-3-hydroxy-lignoceroyl-CoA <=> NADPH + H+ + 3-oxo-lignoceroyl-CoA
  3-oxo-lignoceroyl-CoA reductase, rxn23535; EC 1.1.1.-; dG'0 6.3 +/- 0.3 kcal/mol (eQuilibrator)
5. (3R)-3-hydroxy-lignoceroyl-CoA <=> H2O + (2E)-lignocerenoyl-CoA
  3-hydroxy-lignoceroyl-CoA dehydratase, rxn22099; EC 4.2.1.-, 4.2.1.119; dG'0 0.6 +/- 0.4 kcal/mol (eQuilibrator)
6. NADPH + H+ + (2E)-lignocerenoyl-CoA => NADP + Lignoceroyl-CoA
  trans-lignocero-2-enoyl-CoA reductase, rxn19045; EC 1.3.1.-; dG'0 -15.5 +/- 0.4 kcal/mol (eQuilibrator)
7. H+ + Malonyl-CoA + Lignoceroyl-CoA <=> CoA + CO2 + 3-oxo-cerotoyl-CoA
  3-oxo-cerotoyl-CoA synthase, rxn23557; EC 2.3.1.-
8. NADP + (3R)-3-hydroxy-cerotoyl-CoA <=> NADPH + H+ + 3-oxo-cerotoyl-CoA
  3-oxo-cerotoyl-CoA reductase, rxn23536; EC 1.1.1.-; dG'0 6.3 +/- 0.3 kcal/mol (eQuilibrator)
9. (3R)-3-hydroxy-cerotoyl-CoA <=> H2O + (2E)-cerotenoyl-CoA
  3-hydroxy-cerotoyl-CoA dehydratase, rxn22100; EC 4.2.1.-, 4.2.1.119; dG'0 0.6 +/- 0.4 kcal/mol (eQuilibrator)
10. NADPH + H+ + (2E)-cerotenoyl-CoA => NADP + cerotoyl-CoA
  trans-cerot-2-enoyl-CoA reductase, rxn19047; EC 1.3.1.-; dG'0 -15.5 +/- 0.4 kcal/mol (eQuilibrator)
11. NADP + (3R)-3-hydroxy-behenoyl-CoA <=> NADPH + H+ + 3-oxo-behenoyl-CoA
  3-oxo-behenoyl-CoA reductase, rxn23531; EC 1.1.1.-; dG'0 6.3 +/- 0.3 kcal/mol (eQuilibrator)
12. H+ + Malonyl-CoA + Icosanoyl-CoA <=> CoA + CO2 + 3-oxo-behenoyl-CoA
  3-oxo-behenoyl-CoA synthase, rxn23554; EC 2.3.1.-, 2.3.1.199
13. NADP + (3R)-3-hydroxy-arachidoyl-CoA <=> NADPH + H+ + 3-oxo-arachidoyl-CoA
  3-oxo-arachidoyl-CoA reductase, rxn23534; EC 1.1.1.-; dG'0 6.3 +/- 0.3 kcal/mol (eQuilibrator)
14. H+ + Malonyl-CoA + strcoa <=> CoA + CO2 + 3-oxo-arachidoyl-CoA
  RXN-13312.c, rxn23551; EC 2.3.1.-
15. (3R)-3-hydroxy-arachidoyl-CoA <=> H2O + (2E)-arachidoenoyl-CoA
  3-hydroxy-arachidoyl-CoA dehydratase, rxn23565; EC 4.2.1.-, 4.2.1.119; dG'0 0.6 +/- 0.4 kcal/mol (eQuilibrator)
16. NADPH + H+ + (2E)-arachidoenoyl-CoA => NADP + Icosanoyl-CoA
  trans-arachidon-2-enoyl-CoA reductase, rxn19046; EC 1.3.1.-; dG'0 -15.5 +/- 0.4 kcal/mol (eQuilibrator)

Classes: Fatty Acid Biosynthesis; Fatty Acid and Lipid Biosynthesis